a nascent peptidoglycan with (L-alanyl-gamma-D-glutamyl-meso-2,6-diaminopimeloyl-glycine) tetrapeptide (cpd32924) in ModelSEED biochemistry

formula C91H144N7O27P2R, charge -4; SMILES *O[C@H]1[C@H](O)[C@@H](NC(C)=O)[C@H](O[C@H]2[C@H](O[C@H](C)C(=O)N[C@@H](C)C(=O)N[C@H](CCC(=O)N[C@@H](CCC[C@@H]([NH3+])C(=O)[O-])C(=O)NCC(=O)[O-])C(=O)[O-])[C@@H](NC(C)=O)[C@@H](OP(=O)([O-])OP(=O)([O-])OC/C=C(/C)CC/C=C(/C)CC/C=C(/C)CC/C=C(/C)CC/C=C(/C)CC/C=C(/C)CC/C=C(/C)CC/C=C(/C)CC/C=C(\C)CC/C=C(\C)CCC=C(C)C)O[C@@H]2CO)O[C@@H]1CO

MetaCyc CPD-17969

Formed in:
- Glycine + CPD-17926 <=> D-Alanine + a nascent peptidoglycan with (L-alanyl-gamma-D-glutamyl-meso-2,6-diaminopimeloyl-glycine) tetrapeptide (rxn41125)
Consumed in:
- a nascent peptidoglycan with (L-alanyl-gamma-D-glutamyl-meso-2,6-diaminopimeloyl-glycine) tetrapeptide <=> H+ + Bactoprenyl diphosphate + a mature peptidoglycan with (L-alanyl-gamma-D-glutamyl-meso-2,6-diaminopimeloyl-glycine) tetrapeptide (rxn46189)